Pathway: UMP biosynthesis via de novo pathway
Organism: Wolbachia pipientis wMel

Class: Pyrimidine metabolism

Sub-pathway: (S)-dihydroorotate from bicarbonate
Step 2 of 3: Aspartate carbamoyltransferase catalytic subunit, gene pyrB (WD_0895), UniProt Q73GP1, EC 2.1.3.2
  carbamoyl phosphate + L-aspartate = N-carbamoyl-L-aspartate + phosphate + H(+) [RHEA:20013]
  Function: Catalyzes the condensation of carbamoyl phosphate and aspartate to form carbamoyl aspartate and inorganic phosphate, the committed step in the de novo pyrimidine nucleotide biosynthesis pathway.
  Evidence for the pathway: by sequence model
